Pathway figure: Mitochondrial dynamics in Parkinson's disease
Paper: Mitochondrial dynamics in Parkinson's disease. Victor S. Van Laar, et al. Exp Neurol. ;218(2):247-256. PMC2752687, F2

Caption: The unique energy demands of axons and nerve terminals, particularly those of the dopaminergic nigrostriatal pathway, are dependent on proper mitochondrial distribution and function. At the terminus, mitochondria are critical for calcium buffering and energy for maintaining the vesicular pool. Environmental and genetic factors may contribute to increased mitochondrial and oxidative stress, impacting mitochondrial function, fission and fusion, transport, and perhaps even mitochondrial maintenance systems (red connectors). The dopaminergic neurons of the substantia nigra are known to have increased oxidative stress, due in part to the oxidative nature of the neurotransmitter dopamine (DA). Mitochondrial dysfunction also has the potential to set up a vicious cycle of increased oxidative stress, through production of reactive oxygen species (ROS) and decreased energy availability (red arrows). B. Altered or disrupted mitochondrial dynamics, which may result in an accumulation of damaged mitochondria or decreased distribution of healthy mitochondria at the nerve terminal and within the axon, may ultimately lead to stress and terminal loss, propagating back to the cell body.
